Pathway figure: Proposed mechanism for the EGFR/c-Met-mTOR/S6K signaling axis in NSCLC
Paper: EGFR/c-Met and mTOR signaling are predictors of survival in non-small cell lung cancer. Zachary D Crees, et al. Ther Adv Med Oncol. 2020;12:1758835920953731. PMC7493230, F4
Candidate Homo sapiens genes, from OCR of the figure and alias matching: HGF, EGF, LRP5, TSC2, RHEB, CTNNB1, EIF4E, RPS6, WEE1, FOSL1, EGFR

Caption: A proposed mechanism for the EGFR/c-Met-mTOR/S6K signaling axis in NSCLC. Both EGFR and c-Met expression can lead to activation of the PI3K, mTOR, and MAPK pathways, resulting in increased cell proliferation, survival, migration, and angiogenesis through downstream targets such as Cyclin D1, p21, Bcl-2, wee-1, c-fos, c-jun and fosL1.– In addition, Wnt pathway activation leads to the recruitment of Axin2, CKI, and GSK-3, allowing for nuclear accumulation of active beta-catenin and enhanced transcription. Finally, it is shown that upregulation of Axin2, a negative regulator of the Wnt signaling pathway, can bind to GSK3 and lead to phosphorylation and degradation of beta-catenin. NSCLC, non-small cell lung cancer.
